Mechanistic pathway of vitamin D action
Vitamin D and Acute Kidney Injury: A Reciprocal Relationship. Chandrashekar Annamalai, et al. Biomolecules. 2025 Apr;15(4). PMC12025042, F3

Mechanistic pathway of vitamin D action. DBP: vitamin D-binding protein; VDRE: vitamin D response element; CBP/p300: CREB-binding protein-binding protein p300; PCAF: P300/CBP-associated factor; SRC: steroid receptor coactivators. Adapted from Gil A et al. [21]

Possible Homo sapiens genes, matched automatically to the figure's text: DBP, GC, HSD17B4, RXRA, RXRB, RXRG, VDR, CYP27B1, KAT2B, CREBBP, EIF4E, OPN1LW, PAG1, PCBP4, EP300, ADCY1, ADCY2, ADCY3, ADCY4, ADCY5, ADCY6, ADCY7, ADCY8, ADCY9, ADCY10, ERVW-4
